Caption: (A) A hypothetical framework (based on pilot data presented here) highlights four key immune processes which are possibly dysregulated. 1; higher expression of the NFAT pathway results in impaired antigen presentation capacity, through lowered CIITA and MHCII gene expression. 2; impaired Th1 differentiation which may lead to diminished IFNγ release, which normally controls macrophage subtype 1 (M1) migration and M2 activation which guide muscle tissue repair []. 3; diminished follicular helper T (Tfh) cell differentiation resulting in altered B memory cell expansion and altered plasma B cell expansion which may result in less antibody synthesis []. 4; Th2 expansion coupled with lowered IL4 expression with increased DM1 severity. Together these affected pathways may result in dysregulated immunity resulting in a more severe DM1 phenotype. (B) Schematic representation of the concept that increased DM1 severity is associated with accelerated cellular aging, muscle-wasting, and dysregulation of immunity.
Paper: Blood Transcriptome Profiling Links Immunity to Disease Severity in Myotonic Dystrophy Type 1 (DM1). Sylvia Nieuwenhuis, et al. Int J Mol Sci. 2022 Mar;23(6):3081. PMC8954763, F8
Pathway figure: Blood Transcriptome Profiling Links Immunity to Disease Severity in Myotonic Dystrophy Type 1 (DM1)
